Selenium (part 3 of 3)
Homo sapiens, Comparative Toxicogenomics Database, MeSH D012643

- [Selenium co-treated with Vitamin E] results in decreased expression of PTX1 mRNA (PMID 19244175)
- [Selenium co-treated with Vitamin E] results in decreased expression of PWP1 mRNA (PMID 19244175)
- [Selenium co-treated with Vitamin E] results in decreased expression of PYCR3 mRNA (PMID 19244175)
- [Selenium co-treated with Vitamin E] results in increased expression of QTRT1 mRNA (PMID 19244175)
- [Selenium co-treated with Vitamin E] results in decreased expression of RAB2 mRNA (PMID 19244175)
- [Selenium co-treated with Vitamin E] results in decreased expression of RALBP1 mRNA (PMID 19244175)
- [Selenium co-treated with Vitamin E] results in decreased expression of RANBP2 mRNA (PMID 19244175)
- [Selenium co-treated with Vitamin E] results in increased expression of RANGAP1 mRNA (PMID 19244175)
- [Selenium co-treated with Vitamin E] results in increased expression of RASSF7 mRNA (PMID 19244175)
- [Selenium co-treated with Vitamin E] results in increased expression of RBBP4 mRNA (PMID 19244175)
- [Selenium co-treated with Vitamin E] results in decreased expression of RBBP6 mRNA (PMID 19244175)
- [diethyl phosphate co-treated with Cotinine co-treated with bis(2,3,3,3-tetrachloropropyl) ether co-treated with Mercury co-treated with Selenium] results in increased expression of RBFOX3 mRNA (PMID 37914285)
- [Selenium co-treated with Vitamin E] results in decreased expression of RBM25 mRNA (PMID 19244175)
- [Selenium co-treated with Vitamin E] results in decreased expression of RECQL mRNA (PMID 19244175)
- [Cadmium analog co-treated with Selenium analog co-treated with zinc sulfide analog] results in decreased expression of RELA protein (PMID 21481475)
- [Selenium co-treated with Vitamin E] results in decreased expression of RGPD8 mRNA (PMID 19244175)
- [Selenium co-treated with Vitamin E] results in decreased expression of RHOBTB1 mRNA (PMID 19244175)
- [Selenium co-treated with Vitamin E] results in decreased expression of RHOBTB3 mRNA (PMID 19244175)
- Acetylcysteine inhibits the reaction [bisphenol A promotes the reaction [Selenium deficiency results in increased expression of RIPK1 mRNA]] (PMID 37422542)
- Acetylcysteine inhibits the reaction [bisphenol A promotes the reaction [Selenium deficiency results in increased expression of RIPK1 protein]] (PMID 37422542)
- bisphenol A promotes the reaction [Selenium deficiency results in increased expression of RIPK1 mRNA] (PMID 37422542)
- bisphenol A promotes the reaction [Selenium deficiency results in increased expression of RIPK1 protein] (PMID 37422542)
- necrostatin-1 inhibits the reaction [bisphenol A promotes the reaction [Selenium deficiency results in increased expression of RIPK1 mRNA]] (PMID 37422542)
- necrostatin-1 inhibits the reaction [bisphenol A promotes the reaction [Selenium deficiency results in increased expression of RIPK1 protein]] (PMID 37422542)
- Acetylcysteine inhibits the reaction [bisphenol A promotes the reaction [Selenium deficiency results in increased expression of RIPK3 mRNA]] (PMID 37422542)
- Acetylcysteine inhibits the reaction [bisphenol A promotes the reaction [Selenium deficiency results in increased expression of RIPK3 protein]] (PMID 37422542)
- bisphenol A promotes the reaction [Selenium deficiency results in increased expression of RIPK3 mRNA] (PMID 37422542)
- bisphenol A promotes the reaction [Selenium deficiency results in increased expression of RIPK3 protein] (PMID 37422542)
- necrostatin-1 inhibits the reaction [bisphenol A promotes the reaction [Selenium deficiency results in increased expression of RIPK3 mRNA]] (PMID 37422542)
- necrostatin-1 inhibits the reaction [bisphenol A promotes the reaction [Selenium deficiency results in increased expression of RIPK3 protein]] (PMID 37422542)
- [Selenium co-treated with Vitamin E] results in increased expression of RPS6KA1 mRNA (PMID 19244175)
- [Selenium co-treated with Vitamin E] results in increased expression of RPS6KA2 mRNA (PMID 19244175)
- [Selenium co-treated with Vitamin E] results in decreased expression of RRBP1 mRNA (PMID 19244175)
- [Selenium co-treated with Vitamin E] results in increased expression of RRP1 mRNA (PMID 19244175)
- [Selenium co-treated with Vitamin E] results in decreased expression of RSRC2 mRNA (PMID 19244175)
- [Selenium co-treated with Vitamin E] results in decreased expression of RTL8A mRNA (PMID 19244175)
- [Selenium co-treated with Vitamin E] results in decreased expression of RUNX1T1 mRNA (PMID 19244175)
- [Selenium co-treated with Vitamin E] results in decreased expression of RYBP mRNA (PMID 19244175)
- [Selenium co-treated with Vitamin E] results in decreased expression of SAMM50 mRNA (PMID 19244175)
- [Selenium co-treated with Vitamin E] results in decreased expression of SART3 mRNA (PMID 19244175)
- [Selenium co-treated with Vitamin E] results in decreased expression of SCAF11 mRNA (PMID 19244175)
- [Selenium co-treated with Vitamin E] results in increased expression of SCAMP3 mRNA (PMID 19244175)
- [Selenium co-treated with Vitamin E] results in decreased expression of SCAPER mRNA (PMID 19244175)
- [Selenium co-treated with Vitamin E] results in decreased expression of SCML1 mRNA (PMID 19244175)
- [Selenium co-treated with Vitamin E] results in decreased expression of SDCCAG8 mRNA (PMID 19244175)
- [Selenium co-treated with Vitamin E] results in decreased expression of SEC31A mRNA (PMID 19244175)
- [Selenium co-treated with Vitamin E] results in decreased expression of SEC62 mRNA (PMID 19244175)
- [Selenium co-treated with Vitamin E] results in decreased expression of SECISBP2L mRNA (PMID 19244175)
- SELENOF gene polymorphism results in decreased susceptibility to Selenium (PMID 15107826)
- [Mercury results in increased expression of SELENOP protein] which results in increased abundance of Selenium (PMID 27989593)
- SELENOP gene SNP affects the reaction [SOD2 gene SNP affects the susceptibility to Selenium] (PMID 19074884)
- SELENOP gene SNP affects the susceptibility to Selenium (PMID 19074884)
- TUBA4A mutant form results in increased abundance of [Selenium binds to SELENOP protein] (PMID 28478440)
- [Cadmium analog co-treated with Selenium analog co-treated with zinc sulfide analog] results in increased expression of SERPINA1 mRNA (PMID 21481475)
- [Selenium co-treated with Vitamin E] results in decreased expression of SET mRNA (PMID 19244175)
- [Selenium co-treated with Vitamin E] results in decreased expression of SETD6 mRNA (PMID 19244175)
- [Selenium co-treated with Vitamin E] results in decreased expression of SF1 mRNA (PMID 19244175)
- [Selenium co-treated with Vitamin E] results in increased expression of SF3A2 mRNA (PMID 19244175)
- [Selenium co-treated with Vitamin E] results in decreased expression of SF3B1 mRNA (PMID 19244175)
- [Selenium co-treated with Vitamin E] results in increased expression of SGSM3 mRNA (PMID 19244175)
- [Selenium co-treated with Vitamin E] results in decreased expression of SLC11A2 mRNA (PMID 19244175)
- [Selenium co-treated with Vitamin E] results in decreased expression of SLC12A2 mRNA (PMID 19244175)
- [Selenium co-treated with Vitamin E] results in decreased expression of SLC25A16 mRNA (PMID 19244175)
- [Selenium co-treated with Vitamin E] results in increased expression of SLC29A1 mRNA (PMID 19244175)
- [Selenium co-treated with Vitamin E] results in decreased expression of SLC35D1 mRNA (PMID 19244175)
- [Selenium co-treated with Vitamin E] results in increased expression of SLC39A1 mRNA (PMID 19244175)
- SLC7A11 mRNA results in increased import of Selenium (PMID 28070112)
- [Selenium co-treated with Vitamin E] results in decreased expression of SMARCC1 mRNA (PMID 19244175)
- [Selenium co-treated with Vitamin E] results in increased expression of SMARCD2 mRNA (PMID 19244175)
- [Selenium co-treated with Vitamin E] results in decreased expression of SMG5 mRNA (PMID 19244175)
- [Selenium co-treated with Vitamin E] results in decreased expression of SNAP25 mRNA (PMID 19244175)
- SOD2 gene polymorphism affects the susceptibility to Selenium (PMID 19528373)
- SOD2 gene SNP affects the susceptibility to Selenium (PMID 19074884)
- [Selenium co-treated with Vitamin E] results in decreased expression of SON mRNA (PMID 19244175)
- Selenium inhibits the reaction [Cadmium results in increased expression of SORBS2 mRNA] (PMID 34773240)
- [Selenium co-treated with Vitamin E] results in decreased expression of SOS1 mRNA (PMID 19244175)
- [Selenium co-treated with Vitamin E] results in decreased expression of SOX4 mRNA (PMID 19244175)
- [Selenium co-treated with Vitamin E] results in decreased expression of SOX9 mRNA (PMID 19244175)
- [Sodium Selenite results in increased abundance of Selenium] inhibits the reaction [[Cadmium Chloride results in increased abundance of Cadmium] which results in decreased expression of SP1 mRNA] (PMID 35384129)
- [Sodium Selenite results in increased abundance of Selenium] inhibits the reaction [[Cadmium Chloride results in increased abundance of Cadmium] which results in decreased expression of SP1 protein] (PMID 35384129)
- [Selenium co-treated with Vitamin E] results in decreased expression of SPCS2 mRNA (PMID 19244175)
- [Selenium co-treated with Vitamin E] results in decreased expression of SPEN mRNA (PMID 19244175)
- [Selenium co-treated with Vitamin E] results in increased expression of SPSB3 mRNA (PMID 19244175)
- [Selenium co-treated with Vitamin E] results in increased expression of SPTAN1 mRNA (PMID 19244175)
- [Selenium co-treated with Vitamin E] results in decreased expression of SRPK1 mRNA (PMID 19244175)
- [Selenium co-treated with Vitamin E] results in decreased expression of SRRM2 mRNA (PMID 19244175)
- [Selenium co-treated with Vitamin E] results in decreased expression of SRSF7 mRNA (PMID 19244175)
- [Selenium co-treated with Vitamin E] results in increased expression of STAB1 mRNA (PMID 19244175)
- [Selenium co-treated with Vitamin E] results in increased expression of STARD5 mRNA (PMID 19244175)
- [Selenium co-treated with Vitamin E] results in increased expression of STT3A mRNA (PMID 19244175)
- [Selenium co-treated with Vitamin E] results in increased expression of SUPT5H mRNA (PMID 19244175)
- Selenium inhibits the reaction [Cadmium results in decreased expression of SVIL mRNA] (PMID 34773240)
- [Selenium co-treated with Vitamin E] results in increased expression of TARBP2 mRNA (PMID 19244175)
- [Selenium co-treated with Vitamin E] results in decreased expression of TAS2R14 mRNA (PMID 19244175)
- [Selenium co-treated with Vitamin E] results in decreased expression of TBC1D8B mRNA (PMID 19244175)
- [Selenium co-treated with Vitamin E] results in increased expression of TBC1D9B mRNA (PMID 19244175)
- [Selenium co-treated with Vitamin E] results in increased expression of TBCB mRNA (PMID 19244175)
- [Selenium co-treated with Vitamin E] results in decreased expression of TCAF1 mRNA (PMID 19244175)
- [Selenium co-treated with Vitamin E] results in increased expression of TCEA2 mRNA (PMID 19244175)
- [Selenium co-treated with Vitamin E] results in decreased expression of TCERG1 mRNA (PMID 19244175)
- [Selenium co-treated with Vitamin E] results in decreased expression of TCF7L2 mRNA (PMID 19244175)
- [Selenium co-treated with Vitamin E] results in decreased expression of TCTN1 mRNA (PMID 19244175)
- [Selenium co-treated with Vitamin E] results in decreased expression of TERF1 mRNA (PMID 19244175)
- [Selenium co-treated with Vitamin E] results in decreased expression of TGOLN2 mRNA (PMID 19244175)
- [Selenium co-treated with Vitamin E] results in decreased expression of THBD mRNA (PMID 19244175)
- [Selenium co-treated with Vitamin E] results in decreased expression of THOC2 mRNA (PMID 19244175)
- [Selenium co-treated with Vitamin E] results in decreased expression of TIA1 mRNA (PMID 19244175)
- Selenium inhibits the reaction [T-2 Toxin results in decreased expression of TIMP1 protein] (PMID 21144892)
- Selenium inhibits the reaction [T-2 Toxin results in decreased expression of TIMP2 protein] (PMID 21144892)
- [gamma-Linolenic Acid co-treated with Iodine co-treated with Selenium] results in increased expression of and results in increased localization of TJP1 protein (PMID 16514648)
- Selenium results in increased expression of and results in increased localization of TJP1 protein (PMID 16514648)
- [Cadmium analog co-treated with Selenium analog co-treated with zinc sulfide analog] results in decreased expression of TLR10 mRNA (PMID 21481475)
- [Selenium co-treated with Vitamin E] results in increased expression of TM9SF1 mRNA (PMID 19244175)
- [Selenium co-treated with Vitamin E] results in decreased expression of TMC5 mRNA (PMID 19244175)
- [Selenium co-treated with Vitamin E] results in increased expression of TNA mRNA (PMID 19244175)
- [Cadmium analog co-treated with Selenium analog co-treated with zinc sulfide analog] results in increased expression of TNF mRNA (PMID 21481475)
- Selenium affects the reaction [TNF protein results in increased abundance of Hydrogen Peroxide] (PMID 10802230)
- Selenium inhibits the reaction [Cadmium results in increased expression of and results in increased secretion of TNF protein] (PMID 29028684)
- Selenium inhibits the reaction [TNF protein results in increased abundance of Hydrogen Peroxide] (PMID 10802230)
- Selenium promotes the reaction [T-2 Toxin results in increased expression of TNF protein] (PMID 18196609)
- Selenium analog inhibits the reaction [Diazinon results in decreased expression of TNFRSF10A mRNA] (PMID 27920530)
- bisphenol A promotes the reaction [Selenium deficiency results in increased expression of TNFRSF1A mRNA] (PMID 37422542)
- bisphenol A promotes the reaction [Selenium deficiency results in increased expression of TNFRSF1A protein] (PMID 37422542)
- [Cadmium analog co-treated with Selenium analog co-treated with zinc sulfide analog] results in increased expression of TNFRSF1A mRNA (PMID 21481475)
- [Selenium analog co-treated with Magnesium Oxide analog] inhibits the reaction [Diazinon results in increased expression of TNFRSF1A mRNA] (PMID 27920530)
- Selenium analog inhibits the reaction [Diazinon results in increased expression of TNFRSF1A mRNA] (PMID 27920530)
- [Selenium co-treated with Vitamin E] results in decreased expression of TOB2 mRNA (PMID 19244175)
- [Selenium co-treated with Vitamin E] results in decreased expression of TOP1 mRNA (PMID 19244175)
- [Selenium co-treated with Vitamin E] results in increased expression of TOR1A mRNA (PMID 19244175)
- [Selenium co-treated with Vitamin E] results in increased expression of TOR3A mRNA (PMID 19244175)
- [Selenium analog co-treated with Magnesium Oxide analog] inhibits the reaction [Diazinon results in increased expression of TP53 mRNA] (PMID 27920530)
- [Selenium co-treated with Vitamin E] results in increased expression of TP53 mRNA (PMID 19244175)
- [Selenium co-treated with Vitamin E] results in decreased expression of TPP1 mRNA (PMID 19244175)
- [Selenium co-treated with Vitamin E] results in decreased expression of TPR mRNA (PMID 19244175)
- Selenium analog inhibits the reaction [Diazinon results in increased expression of TRAF2 mRNA] (PMID 27920530)
- [Selenium co-treated with Vitamin E] results in increased expression of TRAF4 mRNA (PMID 19244175)
- [Cadmium analog co-treated with Selenium analog co-treated with zinc sulfide analog] results in increased expression of TREM1 mRNA (PMID 21481475)
- [Selenium co-treated with Vitamin E] results in decreased expression of TRIM24 mRNA (PMID 19244175)
- [Selenium co-treated with Vitamin E] results in increased expression of TRIM29 mRNA (PMID 19244175)
- [Selenium co-treated with Vitamin E] results in increased expression of TRIP6 mRNA (PMID 19244175)
- [Selenium co-treated with Vitamin E] results in increased expression of TSC2 mRNA (PMID 19244175)
- [Selenium co-treated with Vitamin E] results in increased expression of TSPAN14 mRNA (PMID 19244175)
- [Selenium co-treated with Vitamin E] results in decreased expression of TTC3 mRNA (PMID 19244175)
- [Selenium co-treated with Vitamin E] results in decreased expression of TTC31 mRNA (PMID 19244175)
- TUBA4A mutant form results in increased abundance of Selenium (PMID 28478440)
- TUBA4A mutant form results in increased abundance of [Selenomethionine binds to Selenium] (PMID 28478440)
- [Selenium co-treated with Vitamin E] results in increased expression of TUBB3 mRNA (PMID 19244175)
- [Selenium co-treated with Vitamin E] results in decreased expression of TULP3 mRNA (PMID 19244175)
- [Selenium co-treated with Vitamin E] results in decreased expression of TXLNGY mRNA (PMID 19244175)
- Selenium promotes the reaction [erucin results in increased expression of and results in increased activity of TXNRD1 protein] (PMID 15740016)
- Selenium promotes the reaction [iberin results in increased expression of and results in increased activity of TXNRD1 protein] (PMID 15740016)
- Selenium promotes the reaction [Selenium results in increased expression of TXNRD1 protein] (PMID 17150329)
- Selenium promotes the reaction [sulforaphane results in increased expression of and results in increased activity of TXNRD1 protein] (PMID 15740016)
- Selenium results in increased expression of and results in increased activity of TXNRD1 protein (PMID 15740016)
- [sulforaphane co-treated with Selenium] results in increased activity of TXNRD1 protein (PMID 12949356)
- [Selenium co-treated with Vitamin E] results in increased expression of UBA1 mRNA (PMID 19244175)
- [Selenium co-treated with Vitamin E] results in decreased expression of UBE2V1 mRNA (PMID 19244175)
- [Selenium co-treated with Vitamin E] results in increased expression of UBE2Z mRNA (PMID 19244175)
- [Selenium co-treated with Vitamin E] results in decreased expression of UBN1 mRNA (PMID 19244175)
- [Selenium co-treated with Vitamin E] results in increased expression of UBN1 mRNA (PMID 19244175)
- [Selenium co-treated with Vitamin E] results in decreased expression of UBXD2 mRNA (PMID 19244175)
- [Selenium co-treated with Vitamin E] results in decreased expression of UGCG mRNA (PMID 19244175)
- [Selenium co-treated with Vitamin E] results in decreased expression of UPF3A mRNA (PMID 19244175)
- [Selenium co-treated with Vitamin E] results in increased expression of USF2 mRNA (PMID 19244175)
- [Selenium co-treated with Vitamin E] results in decreased expression of USP33 mRNA (PMID 19244175)
- [Selenium co-treated with Vitamin E] results in decreased expression of USP47 mRNA (PMID 19244175)
- [Selenium co-treated with Vitamin E] results in increased expression of VGF mRNA (PMID 19244175)
- [Selenium co-treated with Vitamin E] results in increased expression of VKORC1 mRNA (PMID 19244175)
- [Selenium co-treated with Vitamin E] results in increased expression of VPS39 mRNA (PMID 19244175)
- [Selenium co-treated with Vitamin E] results in increased expression of WASF2 mRNA (PMID 19244175)
- [Selenium co-treated with Vitamin E] results in decreased expression of WASHC2C mRNA (PMID 19244175)
- [Selenium co-treated with Vitamin E] results in decreased expression of WDR19 mRNA (PMID 19244175)
- [Selenium co-treated with Vitamin E] results in increased expression of WRAP53 mRNA (PMID 19244175)
- [Selenium co-treated with Vitamin E] results in decreased expression of XPO6 mRNA (PMID 19244175)
- [Selenium co-treated with Vitamin E] results in increased expression of YWHAZ mRNA (PMID 19244175)
- [Selenium co-treated with Vitamin E] results in decreased expression of ZC3H15 mRNA (PMID 19244175)
- [Selenium co-treated with Vitamin E] results in decreased expression of ZCCHC2 mRNA (PMID 19244175)
- [Selenium co-treated with Vitamin E] results in increased expression of ZCWPW1 mRNA (PMID 19244175)
- Selenium inhibits the reaction [Cadmium results in decreased expression of ZFYVE28 mRNA] (PMID 34773240)
- [Selenium co-treated with Vitamin E] results in decreased expression of ZNF12 mRNA (PMID 19244175)
- [Selenium co-treated with Vitamin E] results in decreased expression of ZNF195 mRNA (PMID 19244175)
- [Selenium co-treated with Vitamin E] results in increased expression of ZNF212 mRNA (PMID 19244175)
- [Selenium co-treated with Vitamin E] results in increased expression of ZNF219 mRNA (PMID 19244175)
- [Selenium co-treated with Vitamin E] results in decreased expression of ZNF26 mRNA (PMID 19244175)
- [Selenium co-treated with Vitamin E] results in decreased expression of ZNF274 mRNA (PMID 19244175)
- [Selenium co-treated with Vitamin E] results in increased expression of ZNF324 mRNA (PMID 19244175)
- [Selenium co-treated with Vitamin E] results in increased expression of ZNF358 mRNA (PMID 19244175)
- [Selenium co-treated with Vitamin E] results in decreased expression of ZNF573 mRNA (PMID 19244175)
- [Selenium co-treated with Vitamin E] results in increased expression of ZNF580 mRNA (PMID 19244175)
- [Selenium co-treated with Vitamin E] results in decreased expression of ZNF586 mRNA (PMID 19244175)
- [Selenium co-treated with Vitamin E] results in decreased expression of ZNF692 mRNA (PMID 19244175)
- [Selenium co-treated with Vitamin E] results in decreased expression of ZNF839 mRNA (PMID 19244175)
- [Selenium co-treated with Vitamin E] results in decreased expression of ZNF85 mRNA (PMID 19244175)
- [Selenium co-treated with Vitamin E] results in increased expression of ZYX mRNA (PMID 19244175)
- [Selenium co-treated with Vitamin E] results in increased expression of ZZEF1 mRNA (PMID 19244175)

Effects on cell and tissue processes:
- Selenium inhibits the reaction [nickel sulfate results in increased apoptotic nuclear changes], in Hep G2 Cells (PMID 34612572)
- [Selenium analog co-treated with Magnesium Oxide analog] inhibits the reaction [Diazinon results in increased apoptotic process], in Pancreas, Cell Line, Tumor (PMID 27920530)
- Selenium analog inhibits the reaction [Diazinon results in increased apoptotic process], in Pancreas, Cell Line, Tumor (PMID 27920530)
- [Sodium Selenite results in increased abundance of Selenium] inhibits the reaction [[Cadmium Chloride results in increased abundance of Cadmium] which results in increased apoptotic process], in Placenta, Cell Line, Tumor (PMID 35384129)
- Selenium inhibits the reaction [Cadmium results in increased cellular metabolic process], in MCF-7 Cells (PMID 34773240)
- [Sodium Selenite results in increased abundance of Selenium] inhibits the reaction [[Cadmium Chloride results in increased abundance of Cadmium] which results in decreased cellular metabolic process], in Placenta, Cell Line, Tumor (PMID 35384129)
- Selenium affects cellular response to arsenic-containing substance, in Cell Line, Tumor (PMID 30815697)
- Selenium affects cholesterol homeostasis, in Serum (PMID 25867198)
- [Mercury co-treated with Cotinine co-treated with diethyl phosphate co-treated with Selenium co-treated with bis(2,3,3,3-tetrachloropropyl) ether] affects DNA methylation, in Pluripotent Stem Cells (PMID 26339649)
- Selenium affects gene expression, in Blood (PMID 19652462)
- Selenium affects glucose metabolic process, in Urine (PMID 25874871, 36509832)
- [Metals, Heavy results in increased abundance of Selenium] which results in decreased head development, in Head (PMID 35490160)
- [Mercury co-treated with Cotinine co-treated with diethyl phosphate co-treated with Selenium co-treated with bis(2,3,3,3-tetrachloropropyl) ether] results in decreased heterochromatin formation, in Pluripotent Stem Cells (PMID 26339649)
- Selenium results in decreased hippocampus development, in Cerebrospinal Fluid, Hippocampus (PMID 36331818)
- [Metals results in increased abundance of Selenium] which affects host-mediated regulation of intestinal microbiota composition, in Feces (PMID 35037767)
- [[Metals results in increased abundance of Selenium] which results in increased immunoglobulin production involved in immunoglobulin-mediated immune response] which results in increased IgE immunoglobulin complex, circulating, in Serum (PMID 30643099)
- [Lead affects inorganic ion homeostasis] which results in decreased abundance of Selenium, in Blood (PMID 22923205)
- Selenium affects insulin metabolic process, in Serum (PMID 25867198)
- Selenium inhibits the reaction [nickel sulfate results in increased negative regulation of cell population proliferation], in Hep G2 Cells (PMID 34612572)
- [diethyl phosphate co-treated with Cotinine co-treated with bis(2,3,3,3-tetrachloropropyl) ether co-treated with Mercury co-treated with Selenium] results in increased negative regulation of cell size, in Induced Pluripotent Stem Cells (PMID 37914285)
- 2-(4-morpholinyl)-8-phenyl-4H-1-benzopyran-4-one inhibits the reaction [Selenium inhibits the reaction [nickel sulfate results in increased negative regulation of phosphatidylinositol 3-kinase activity]], in Hep G2 Cells (PMID 34612572)
- Selenium inhibits the reaction [nickel sulfate results in increased negative regulation of phosphatidylinositol 3-kinase activity], in Hep G2 Cells (PMID 34612572)
- 2-(4-morpholinyl)-8-phenyl-4H-1-benzopyran-4-one inhibits the reaction [Selenium inhibits the reaction [nickel sulfate results in increased negative regulation of protein kinase B signaling]], in Hep G2 Cells (PMID 34612572)
- Selenium inhibits the reaction [nickel sulfate results in increased negative regulation of protein kinase B signaling], in Hep G2 Cells (PMID 34612572)
- [Inositol co-treated with Folic Acid co-treated with Glutathione co-treated with Selenium co-treated with Ascorbic Acid co-treated with Vitamin E co-treated with Zinc co-treated with Lutein] results in increased positive regulation of glutathione peroxidase activity, in Follicular Fluid (PMID 26545973)
- Selenium inhibits the reaction [Cadmium results in increased positive regulation of JNK cascade], in Hep G2 Cells (PMID 26187450)
- [Inositol co-treated with Folic Acid co-treated with Glutathione co-treated with Selenium co-treated with Ascorbic Acid co-treated with Vitamin E co-treated with Zinc co-treated with Lutein] results in increased positive regulation of meiotic cell cycle process involved in oocyte maturation, in Ovary (PMID 26545973)
- Acetylcysteine inhibits the reaction [[Selenium deficiency co-treated with bisphenol A] results in increased positive regulation of necroptotic process], in Pulmonary Artery, Endothelial Cells, Cell Line (PMID 37422542)
- necrostatin-1 inhibits the reaction [[Selenium deficiency co-treated with bisphenol A] results in increased positive regulation of necroptotic process], in Pulmonary Artery, Endothelial Cells, Cell Line (PMID 37422542)
- [Selenium deficiency co-treated with bisphenol A] results in increased positive regulation of necroptotic process, in Pulmonary Artery, Endothelial Cells, Cell Line (PMID 37422542)
- [diethyl phosphate co-treated with Cotinine co-treated with bis(2,3,3,3-tetrachloropropyl) ether co-treated with Mercury co-treated with Selenium] results in increased positive regulation of neuron differentiation, in Induced Pluripotent Stem Cells (PMID 37914285)
- Selenium inhibits the reaction [nickel sulfate results in increased positive regulation of reactive oxygen species biosynthetic process], in Hep G2 Cells (PMID 34612572)
- [Elements results in increased abundance of Selenium] which results in increased positive regulation of tumor necrosis factor production, in Serum (PMID 31652851)
- Selenium inhibits the reaction [Cadmium results in increased positive regulation of tumor necrosis factor production], in Serum (PMID 29028684)
- [diethyl phosphate co-treated with Cotinine co-treated with bis(2,3,3,3-tetrachloropropyl) ether co-treated with Mercury co-treated with Selenium] results in increased regulation of DNA methylation, in Induced Pluripotent Stem Cells (PMID 37914285)
- Selenium affects regulation of muscle contraction, in Muscle, Skeletal (PMID 33316745)
- TNF gene SNP affects the reaction [[Elements results in increased abundance of Selenium] which affects regulation of tumor necrosis factor production], in Serum (PMID 31652851)
- [Selenium affects renal system process] which affects the abundance of Creatinine, in Kidney (PMID 18387186)
- 2-amino-4-((3-(carboxymethyl)phenyl)(methyl)phosphono)butanoic acid inhibits the reaction [[selenodiglutathione results in increased selenium compound metabolic process] which results in increased import of Selenium], in MCF-7 Cells (PMID 28070112)
- [[Cysteine co-treated with Selenious Acid] results in increased selenium compound metabolic process] which results in increased import of Selenium, in MCF-7 Cells (PMID 28070112)
- Cystine inhibits the reaction [[selenodiglutathione results in increased selenium compound metabolic process] which results in increased import of Selenium], in MCF-7 Cells (PMID 28070112)
- Glutathione Disulfide inhibits the reaction [[selenodiglutathione results in increased selenium compound metabolic process] which results in increased import of Selenium], in MCF-7 Cells (PMID 28070112)
- Glutathione inhibits the reaction [[selenodiglutathione results in increased selenium compound metabolic process] which results in increased import of Selenium], in MCF-7 Cells (PMID 28070112)
- Selenium affects selenium compound metabolic process, in Urine (PMID 29398653)
- [selenodiglutathione results in increased selenium compound metabolic process] which results in increased import of Selenium, in MCF-7 Cells (PMID 28070112)
- SLC7A11 mRNA promotes the reaction [[selenodiglutathione results in increased selenium compound metabolic process] which results in increased import of Selenium], in MCF-7 Cells (PMID 28070112)
- Sulfasalazine inhibits the reaction [[selenodiglutathione results in increased selenium compound metabolic process] which results in increased import of Selenium], in MCF-7 Cells (PMID 28070112)
- Selenium affects triglyceride homeostasis, in Serum (PMID 25867198)
